# Dengue Shock Syndrome
Organism: Homo sapiens
Source: DisGeNet, disease

Members (3):
- CLEC5A, MICB, PLCE1